guanine nucleotide-binding protein subunit alpha-15
KEGG ortholog K04637
Symbol: GNA15

[Pathways]
- Calcium signaling pathway (map04020)
- Hormone signaling (map04081)
- Relaxin signaling pathway (map04926)
- Chagas disease (map05142)
- Amoebiasis (map05146)

[Functional classification]
- KEGG Orthology (KO) > Brite Hierarchies > Protein families: signaling and cellular processes > GTP-binding proteins
- GTP-binding proteins > Heterotrimeric G-proteins > Alpha Subunits > Alpha type 3 (Gq/11) [OT]

[Genes in model organisms]
- Homo sapiens (human): GNA15
- Mus musculus (house mouse): Gna15
- Rattus norvegicus (rat): Gna15
- Danio rerio (zebrafish): gna15.1, gna15.4

[References]
- Amatruda TT 3rd et al. G alpha 16, a G protein alpha subunit specifically expressed in hematopoietic cells. Proc Natl Acad Sci U S A 88:5587-91 (1991) PMID:1905813
